LINC01854 (Homo sapiens): relations recorded in Comparative Toxicogenomics Database

LINC01854 is affected by formaldehyde [PMID 27905399]; methylisothiazolinone [PMID 31629900].